Various signaling molecules, such as glucocorticoids, androgens, progesterone, BMP4 (which activates SMAD), and IL-6 (which activates the downstream signaling molecule STAT3), regulate the transcriptional activity of S100P in cancer cells
Molecular biomarkers involved in the progression of gallbladder inflammatory lesions to invasive cancer: A proteomic approach. Neetu Rawal, et al. Biomol Biomed. 2025 Jan 1;25(1). PMC11647257, SF2

Various signaling molecules, such as glucocorticoids, androgens, progesterone, BMP4 (which activates SMAD), and IL-6 (which activates the downstream signaling molecule STAT3), regulate the transcriptional activity of S100P in cancer cells. The S100P protein is expressed in an inactive state and is activated by calcium ions to form active homodimers. These homodimers then interact with target proteins such as ezrin, a multidomain protein involved in adhesion, cell differentiation, and migration. Additionally, the S100P dimer activates cytokeratins through phosphorylation while reducing actin levels, ultimately affecting cell motility in cancer cells. The receptor for advanced glycation end products (RAGE), a member of the immunoglobulin superfamily, is present on the cell surface. S100P acts as a ligand that binds to RAGE, activating several signaling pathways, including mitogen-activated protein kinase (MAPK), nuclear factor-kappa B (NF-κB), extracellular signal-regulated kinase (ERK), and serine/threonine protein kinase pathways. Activation of these pathways leads to cell proliferation and survival. Another signal transduction pathway involves the interaction between CacyBP/SIP and S100P, which promotes the degradation of beta-catenin and regulates tumorigenesis in tumor cells. Moreover, the S100P homodimer upregulates the expression of cathepsin D, leading to the degradation of the extracellular matrix and promoting tumor invasiveness. A feedback loop exists in which high levels of S100P suppress endogenous S100P mRNA. The glucocorticoid-mediated S100P pathway plays a critical role in cancer therapies. During tumor progression, certain nonsteroidal anti-inflammatory drugs (NSAIDs) also impact S100P expression. In pancreatic cells, 5-methyl cromolyn, an S100P inhibitor, binds to the RAGE receptor and inhibits tumor metastasis and growth. Another therapeutic approach involves using a RAGE-antagonistic peptide that blocks the interaction between RAGE and S100P. Additionally, the invasion of S100P-positive cells is suppressed by protease inhibitors such as aprotinin or α-2-antiplasmin. S100P: S100 calcium-binding protein P

Text mining of the figure suggests these Homo sapiens genes: BMP4, S100P, CACYBP, STAT3
